Biotransformation rule bt0402: cyclic Urea derivative -> 1-Aminocarbamate derivative (EAWAG-BBD)

Aerobic Likelihood: Neutral
EAWAG-BBD Reaction(s):
Not found
Comments:
Only hydrolyzes ureas in an aliphatic ring, and cleaves between the carbonyl carbon and the nitrogen with the most positive partial charge.
Similarities:
bt0068: N-substituted Urea derivative --> Carbamate + primary Amine